COX6A1 (Homo sapiens): relations recorded in Comparative Toxicogenomics Database
Pathway Commons computed the links between genes from records about chemicals. Many just mean that two genes share a chemical or a treatment in the cited papers.

COX6A1 has its expression controlled by NAT10 [PMID 35877022].
COX6A1 has its state changed by AQP7 [PMID 11972053, 32406909]; AQP9 [PMID 11972053, 19341753, 32406909]; AS3MT [PMID 28537708, 32406909]; CTSL [PMID 23968587, 32406909]; CYP2C19 [PMID 20443640, 24350712, 27464947]; CYP3A4 [PMID 20443640, 27464947]; CYP3A5 [PMID 20443640, 27464947]; CYP3A7 [PMID 20443640, 27464947]; GSTO1 [PMID 16930657, 32406909]; PNP [PMID 12928150, 19248796, 32406909]; SLCO1B1 [PMID 16479312, 32406909].
COX6A1 is affected by 17beta-estradiol [PMID 23019147]; 5-Hydroxythalidomide; Lactic Acid [PMID 30851411]; Selenium [PMID 19244175]; Vitamin E [PMID 19244175]; aristolochic acid A [PMID 33212167]; arsenite(3-) [PMID 32406909]; cadmium atom [PMID 35301059]; chloropicrin [PMID 26352163]; doxorubicin [PMID 29803840]; isotretinoin [PMID 20436886]; methotrexate [PMID 17400583]; sarin [PMID 19522546]; valproic acid [PMID 20546886, 23179753, 28001369].
COX6A1 is in a complex with G3BP1.